Organism: Bacillales
Source: RegPrecise 3
Regulator type: Transcription factor
Regulation mode: repressor
Genomes: Bacillus clausii KSM-K16 (2 genes); Oceanobacillus iheyensis HTE831 (2 genes); Bacillus subtilis subsp. subtilis str. 168 (4 genes); Geobacillus kaustophilus HTA426 (2 genes); Bacillus halodurans C-125 (1 genes); Bacillus licheniformis DSM 13 (5 genes); Bacillus pumilus SAFR-032 (4 genes); Bacillus amyloliquefaciens FZB42 (4 genes)
Most common sites: AAAATAAGTATTTTATATATATATTTA, TAAATCAATATTTAAAATGCATATTAT, ATAATATGCATTTTAAATATTGATTTA, TAAATATATATATAAAATACTTATTTT, AAAAGATGTATTTTCTATACATCTTTT, AAAAGATGTATAGAAAATACATCTTTT

Regulated gene orthologs, most conserved first:
- hmp (Flavohemoprotein): 8 of 8 genomes (ABC0350, OB0291, BSU13040, GK1737, BH1058, BLi01006, BPUM_0894, RBAM_028210)
- nsrR (Transcription regulator of nitrosative stress response, Rrf2 family): 5 of 8 genomes (ABC0349, OB0292, GK1738, BLi01005, BPUM_0893)
- nasD (Nitrite reductase [NAD(P)H] large subunit (EC 1.7.1.4)): 4 of 8 genomes (BSU03300, BLi00484, BPUM_1811, RBAM_003510)
- nasE (Nitrite reductase [NAD(P)H] small subunit (EC 1.7.1.4)): 4 of 8 genomes (BSU03290, BLi00485, BPUM_1810, RBAM_003500)
- nasF (Uroporphyrinogen-III methyltransferase (EC 2.1.1.107) / Uroporphyrinogen-III synthase (EC 4.2.1.75)): 3 of 8 genomes (BSU03280, BLi00486, RBAM_003490)

Regulog: NsrR - Bacillales
Biological process: Nitrosative stress response
Effector: Nitric oxide
Regulator family: Rrf2
